Curated chemical-gene interactions, Comparative Toxicogenomics Database
Organism: Dreissena polymorpha

The compound results in increased expression of mRNA:
- ABCB1, AHR, CAT (PMID 21872554)

The compound results in decreased expression of mRNA:
- ABCB1 (PMID 21872554)

Compound: Bezafibrate (MeSH D001629)
